# HTH-type transcriptional regulator IlvY (ilvY, b3773, UniProt P05827)

Organism: Escherichia coli K-12 MG1655
General function: transcription, DNA-templated
Specific function: This protein activates the transcription of the ilvC gene in the presence of acetolactate or acetohydroxybutyrate. IlvY is also a negative regulator of its own expression.

## Gene Ontology
Function: branched-chain amino acid biosynthetic process; cytoplasm; DNA binding; sequence-specific DNA binding transcription factor activity; transcription, DNA-templated